Curated chemical-gene interactions, Comparative Toxicogenomics Database
Organism: Macaca fascicularis

The compound results in increased activity of protein:
- TRPV1 (PMID 17392452)

Interactions in context:
- JYL 1421 inhibits the reaction [the compound results in increased activity of TRPV1 protein] (PMID 17392452)

Compound: Capsaicin (MeSH D002211)
